ERG27 (SGD:S000004090)
Organism: Saccharomyces cerevisiae S288C
Type: Gene Ontology causal activity model

Annotated activities:
- ERG27 has 3-beta-hydroxysteroid 3-dehydrogenase (NADP+) activity [mutant phenotype: PMID 10535978]
- ERG27 acts in ergosterol biosynthetic process [mutant phenotype: PMID 10535978]
Other statements:
- ERG27 (located in endoplasmic reticulum membrane) [direct assay: PMID 12119386]
- ERG27 (located in endoplasmic reticulum) [direct assay: PMID 11279045]
- ERG27 (located in lipid droplet) [direct assay: PMID 24868093]
- ERG27 (located in mitochondrial outer membrane) [high throughput direct assay: PMID 16407407]